EC 2.4.1.19: cyclomaltodextrin glucanotransferase (BRENDA) (part 4 of 18)
Reaction: Cyclizes part of a (1->4)-alpha-D-glucan chain by formation of a (1->4)-alpha-D-glucosidic bond

Substrates and products (continued):
- 4-nitrophenyl alpha-D-maltoheptaoside-4-6-O-ethylidene + maltose -> ?; Geobacillus stearothermophilus, Geobacillus stearothermophilus NO2 [Tao 2020]
- alpha-1,4-glucan + glycosyl acceptor <=> cyclodextrins; Paenibacillus macerans, Bacillus sp. (in: Bacteria), Bacillus sp. (in: Bacteria) INMIA A7/1, Bacillus sp. (in: Bacteria) AL-6, Bacillus sp. (in: Bacteria) INMIA T4, Bacillus sp. (in: Bacteria) 1011, Bacillus sp. (in: Bacteria) INMIA 1919, Bacillus sp. (in: Bacteria) INMIA t6, Paenibacillus macerans IAM1243 [Nakamura 1994, Tonkova 1998, Jeang 1999]
- alpha-1,4-glucan + glycosyl acceptor <=> cyclodextrins (strain 1011); Bacillus sp. (in: Bacteria), Bacillus sp. (in: Bacteria) 1011, Bacillus sp. (in: Bacteria) 17-1, Bacillus sp. (in: Bacteria) B1018 [Nakamura 1994]
- alpha-1,4-glucan + glycosyl acceptor <=> cyclohexaamylose + cycloheptaamylose + cyclooctaamylose (product: product ratio 1: 2.4: 1); Priestia megaterium, Priestia megaterium No5 [Bender 1977]
- alpha-cyclodextrin + ascorbic acid <=> L-ascorbic acid-2-O-alpha-D-glucoside + L-ascorbic acid-2-O-alpha-D-oligoglucoside; Geobacillus stearothermophilus [Tanaka 1991]
- alpha-cyclodextrin + D-glucose <=> beta-cyclodextrin + maltooligosaccharide (immobilized enzyme); Paenibacillus macerans [Tonkova 1998]
- alpha-cyclodextrin + D-lactose <=> O-beta-D-galactopyranosyl-1,4-O-beta-D-glucopyranosyl alpha-D-glucopyranoside + glucose (product: oligosaccharide A); Geobacillus stearothermophilus, Geobacillus stearothermophilus TC-91 [Shibuya 1993]
- alpha-cyclodextrin + genistein -> genistein monoglucoside + genistein diglucoside + genistein triglucoside + genistein tetraglucoside (highest activity with alpha-cyclodextrin as glycosyl donor); Paenibacillus macerans, Paenibacillus macerans CCTCC M203062 [Han 2017]
- alpha-cyclodextrin + glycosyl acceptor <=> beta-cyclodextrin + maltooligosaccharide; Geobacillus stearothermophilus, Niallia circulans, Paenibacillus macerans, Niallia circulans E 192, Niallia circulans 8, Geobacillus stearothermophilus N2, Geobacillus stearothermophilus NO2, Geobacillus stearothermophilus ET1 [Bovetto 1992a, Tonkova 1998, Lee 2002]
- alpha-cyclodextrin + glycosyl acceptor <=> beta-cyclodextrin + maltooligosaccharide (immobilized enzyme); Paenibacillus macerans, Paenibacillus macerans IAM1243 [Tonkova 1998]
- alpha-cyclodextrin + isoascorbic acid <=> L-isoascorbic acid-2-O-alpha-D-glucoside + L-isoascorbic acid-2-O-alpha-D-oligoglucoside; Geobacillus stearothermophilus [Tanaka 1991]
- alpha-cyclodextrin + L-ascorbic acid -> 2-O-alpha-D-glucopyranosyl-L-ascorbic acid; Paenibacillus sp. [Tao 2019]
- alpha-cyclodextrin + L-ascorbic acid -> 2-O-alpha-D-glucopyranosyl-L-ascorbic acid (30% conversion rate); Thermoanaerobacter sp. [Tao 2019]
- alpha-cyclodextrin + L-ascorbic acid -> 2-O-alpha-D-glucopyranosyl-L-ascorbic acid (highest activity); Paenibacillus macerans [Tao 2019]
- alpha-cyclodextrin + L-ascorbic acid -> 2-O-alpha-D-glucopyranosyl-L-ascorbic acid (highest activity, 40% conversion rate); Geobacillus stearothermophilus [Tao 2019]
- alpha-cyclodextrin + maltohexaose <=> beta-cyclodextrin + maltooligosaccharide (immobilized enzyme); Paenibacillus macerans [Tonkova 1998]
- alpha-cyclodextrin + maltose <=> beta-cyclodextrin + maltooligosaccharide (immobilized enzyme); Paenibacillus macerans [Tonkova 1998]
- alpha-cyclodextrin + maltotetraose <=> beta-cyclodextrin + maltooligosaccharide (immobilized enzyme); Paenibacillus macerans [Tonkova 1998]
- alpha-cyclodextrin + maltotriose <=> beta-cyclodextrin + maltooligosaccharide (immobilized enzyme); Paenibacillus macerans [Tonkova 1998]
- alpha-cyclodextrin + sucrose <=> ? (ATCC 21783); Niallia circulans [Nakamura 1976]
- alpha-cyclodextrin + sucrose <=> beta-cyclodextrin + maltooligosaccharide (immobilized enzyme); Paenibacillus macerans [Tonkova 1998]
- amylopectin + glycosyl acceptor -> alpha-cyclodextrin + beta-cyclodextrin + gamma-cyclodextrin (alpha-cyclodextrin is preferentially produced. With a longer incubation period, the alpha-cyclodextrin to beta-cyclodextrin ratio declines; product: larger cyclodextrins (>8 glucose units) are formed in the initial reaction period); Anaerobranca gottschalkii [Thiemann 2004]
- amylopectin + glycosyl acceptor -> cycloheptaamylose + cyclohexaamylose + exo-branched cyclohexaamylose (C31); Niallia circulans, Niallia circulans C31 [Pongsawasdi 1988]
- amylopectin + glycosyl acceptor <=> cycloheptaamylose + cyclohexaamylose + exo-branched cyclohexaamylose; Niallia circulans, Klebsiella oxytoca [Nakamura 1976, Bender 1977]
- amylopectin + glycosyl acceptor <=> cycloheptaamylose + cyclohexaamylose + exo-branched cyclohexaamylose (ATCC 21783); Niallia circulans [Kato 1984]
- amylopectin beta-limit dextrin + glycosyl acceptor <=> ?; Niallia circulans [Nakamura 1976]
- amylose + glycosyl acceptor -> ?; Geobacillus stearothermophilus [Tanaka 1991]
- amylose + glycosyl acceptor -> ? (C31); Niallia circulans, Niallia circulans C31 [Pongsawasdi 1988]
- amylose + glycosyl acceptor -> alpha-cyclodextrin + beta-cyclodextrin + gamma-cyclodextrin (alpha-cyclodextrin is preferentially produced. With a longer incubation period, the alpha-cyclodextrin to beta-cyclodextrin ratio declines; product: larger cyclodextrins (>8 glucose units) are formed in the initial reaction period); Anaerobranca gottschalkii [Thiemann 2004]
- amylose + glycosyl acceptor -> cyclodextrin (product: higher yield of large-ring cyclodextrins are ontained with a reaction temperature of 60°C compared to 40°C); Paenibacillus macerans [Qi 2004]
- amylose + glycosyl acceptor <=> ?; Geobacillus stearothermophilus, Niallia circulans, Niallia circulans 8 [Nakamura 1976, Kato 1984, Fujiwara 1992a]
- amylose + glycosyl acceptor <=> ? (ATCC 21783); Niallia circulans [Kato 1984]
- amylose + glycosyl acceptor <=> ? (NO2, spiral amylose); Geobacillus stearothermophilus, Geobacillus stearothermophilus NO2, Geobacillus stearothermophilus TC-91 [Fujiwara 1992a]
- amylose + L-ascorbic acid -> 2-O-alpha-D-glucopyranosyl-L-ascorbic acid; Geobacillus stearothermophilus [Tao 2019]
- amylose -> alpha-cyclodextrin (catalyzes the conversion of amylose to cyclodextrins, circular alpha-(1,4)-linked glucopyranose oligosaccharides of different ring sizes, the cyclodextrin containing 12 alpha-D-glucopyranose residues is preferentially synthesized by the enzyme. Interactions at oligosaccharide-binding subsites located close to the catalytic site apparently play a more important role in the determination of the size of the cyclodextrin formed; product: product identification by amperometric detection, overview); Paenibacillus sp., Paenibacillus sp. A11 [Kaulpiboon 2010a]
- beta-cyclodextrin + 4-nitrophenyl-beta-D-glucopyranose -> ? (beta-cyclodextrin as a glycosyl donor and 4-nitrophenyl-beta-D-glucopyranose as a glycosyl acceptor); Bacillus sp. (in: Bacteria), Bacillus sp. (in: Bacteria) BL-12 [Jung 2007]
- beta-cyclodextrin + D-glucose <=> ? (E 192, rapid degradation of beta-cyclodextrin by increasing the coupling reaction); Niallia circulans, Niallia circulans E 192, Niallia circulans 8 [Bovetto 1992b]
- beta-cyclodextrin + D-glucose <=> alpha-cyclodextrin + maltooligosaccharide (immobilized enzyme); Paenibacillus macerans [Tonkova 1998]
- beta-cyclodextrin + genistein -> genistein monoglucoside + genistein diglucoside + genistein triglucoside + genistein tetraglucoside; Paenibacillus macerans, Paenibacillus macerans CCTCC M203062 [Han 2017]
- beta-cyclodextrin + glycosyl acceptor <=> alpha-cyclodextrin + maltooligosaccharide; Geobacillus stearothermophilus, Weizmannia coagulans, Paenibacillus macerans, Geobacillus stearothermophilus TC-60, Geobacillus stearothermophilus N2 [Akimaru 1991, Tanaka 1991, Tonkova 1998]
- beta-cyclodextrin + glycosyl acceptor <=> alpha-cyclodextrin + maltooligosaccharide (immobilized enzyme); Paenibacillus macerans, Paenibacillus macerans IAM1243 [Tonkova 1998]
- beta-cyclodextrin + L-ascorbic acid -> 2-O-alpha-D-glucopyranosyl-L-ascorbic acid; Geobacillus stearothermophilus, Paenibacillus sp. [Tao 2019]
- beta-cyclodextrin + L-ascorbic acid -> 2-O-alpha-D-glucopyranosyl-L-ascorbic acid (1% conversion rate); Alkalihalobacillus alcalophilus, Alkalihalobacillus alcalophilus 7-12 [Tao 2019]
- beta-cyclodextrin + L-ascorbic acid -> 2-O-alpha-D-glucopyranosyl-L-ascorbic acid (30% conversion rate); Anaerobranca gottschalkii [Tao 2019]
- beta-cyclodextrin + L-ascorbic acid -> 2-O-alpha-D-glucopyranosyl-L-ascorbic acid (37% conversion rate); Niallia circulans, Niallia circulans 251 [Tao 2019]
- beta-cyclodextrin + L-ascorbic acid -> 2-O-alpha-D-glucopyranosyl-L-ascorbic acid (9% conversion rate); Paenibacillus macerans [Tao 2019]
- beta-cyclodextrin + maltohexaose <=> alpha-cyclodextrin + maltooligosaccharide (immobilized enzyme); Paenibacillus macerans [Tonkova 1998]
- beta-cyclodextrin + maltose -> ?; Niallia circulans, Niallia circulans DF 9R [Ferrarotti 2006]
- beta-cyclodextrin + maltose <=> alpha-cyclodextrin + maltooligosaccharide; Paenibacillus macerans, Niallia circulans, Niallia circulans 8 [Nakamura 1976, Tonkova 1998]
- beta-cyclodextrin + maltose <=> alpha-cyclodextrin + maltooligosaccharide (ATCC 21783); Niallia circulans [Nakamura 1976]
- beta-cyclodextrin + maltose <=> alpha-cyclodextrin + maltooligosaccharide (immobilized enzyme); Paenibacillus macerans [Tonkova 1998]
- beta-cyclodextrin + maltotetraose <=> alpha-cyclodextrin + maltooligosaccharide (immobilized enzyme); Paenibacillus macerans [Tonkova 1998]
- beta-cyclodextrin + maltotriose <=> alpha-cyclodextrin + maltooligosaccharide; Niallia circulans [Tonkova 1998]
- beta-cyclodextrin + maltotriose <=> alpha-cyclodextrin + maltooligosaccharide (ATCC 21783); Niallia circulans [Nakamura 1976]
- beta-cyclodextrin + maltotriose <=> alpha-cyclodextrin + maltooligosaccharide (immobilized enzyme); Paenibacillus macerans [Tonkova 1998]
- beta-cyclodextrin + salicin -> ? (E 192, rapid degradation of beta-cyclodextrin by increasing the coupling reaction); Niallia circulans, Niallia circulans E 192, Niallia circulans 8 [Bovetto 1992b]
- beta-cyclodextrin + sucrose <=> ? (ATCC 21783); Niallia circulans [Nakamura 1976]
- beta-cyclodextrin + sucrose <=> alpha-cyclodextrin + maltooligosaccharide (immobilized enzyme); Paenibacillus macerans [Tonkova 1998]
- cassava starch + D-glucose -> alpha-cyclodextrin + beta-cyclodextrin + gamma-cyclodextrin + maltooligosaccharides (the native and recombinant enzymes show 48.8% and 47.8% conversion, respectively); Paenibacillus barengoltzii, Paenibacillus barengoltzii DF 9 R [Castillo 2018]
- cassava starch -> beta-cyclodextrin; Niallia circulans, Niallia circulans DF 9R [Gaston 2009]
- conversion of starch into beta- and gamma-cyclodextrins in a ratio 73:27; products: (not stated); Niallia circulans [Vassileva 2007]
- corn flour + ? -> beta-cyclodextrins; Microbacterium terrae, Microbacterium terrae KNR 9 [Rajput 2016]
- corn starch + ? -> beta-cyclodextrins (0.17 mg/l of cyclodextrins produced after 1 h of incubation at 60°C); Microbacterium terrae, Microbacterium terrae KNR 9 [Rajput 2016]
- corn starch + glycosyl acceptor -> cyclodextrins (product: beta-cyclodextrin is the major product); Thermoanaerobacter sp. [Dura 2016]
- corn starch + L-ascorbic acid -> 2-O-alpha-D-glucopyranosyl-L-ascorbic acid; Paenibacillus macerans, Paenibacillus sp. [Tao 2019]
- corn starch + maltose -> alpha-cyclodextrin + beta-cyclodextrin + gamma-cyclodextrin + malto-oligosaccharides; Thermoanaerobacter sp. [Ji 2020]
- cycloamylose + D-glucose -> ? (E 192, rapid degradation of beta-cyclodextrin by increasing the coupling reaction); Niallia circulans, Niallia circulans E 192, Niallia circulans 8 [Bovetto 1992b]
- cycloamylose + salicin -> ? (E 192, rapid degradation of beta-cyclodextrin by increasing the coupling reaction); Niallia circulans, Niallia circulans E 192, Niallia circulans 8 [Bovetto 1992b]
- cyclodextrins + acceptor <=> linear maltooligosaccharide (strain 1011, cyclodextrin ring opening); Bacillus sp. (in: Bacteria), Bacillus sp. (in: Bacteria) 1011, Bacillus sp. (in: Bacteria) 17-1, Bacillus sp. (in: Bacteria) B1018 [Nakamura 1994]
- cycloheptaamylose + glycosyl acceptor <=> ?; Klebsiella oxytoca [Bender 1977]
- cyclohexaamylose + D-glucose <=> linear oligosaccharide; Paenibacillus macerans [Kitahata 1974]
- cyclohexaamylose + glycosyl acceptor <=> ?; Klebsiella oxytoca [Bender 1977]
- cyclohexaamylose + maltose <=> linear oligosaccharide; Paenibacillus macerans [Kitahata 1974]
- cyclohexaamylose + sucrose <=> linear oligosaccharide; Paenibacillus macerans [Kitahata 1974]
- cyclomaltohexaose + cyclo-[alpha-D-Glcp-(1-3)-alpha-D-Glcp-(1-6)-alpha-D-Glcp-(1-3)-alpha-D-Glp-(1-6)] -> cyclo-[alpha-D-Glcp-(1-3)-[alpha-D-Glcp-(1-4)]-alpha-D-Glcp-(1-6)-alpha-D-Glcp-(1-3)-[alpha-D-Glcp-(1-4)]-alpha-D-Glp-(1-6)] + ?; Geobacillus stearothermophilus [Shibuya 2003]
- cyclomaltohexaose + cyclo-[alpha-D-Glcp-(1-3)-alpha-D-Glcp-(1-6)-alpha-D-Glcp-(1-3)-alpha-D-Glp-(1-6)] -> cyclo-[alpha-D-Glcp-(1-3)-alpha-D-Glcp-(1-6)-alpha-D-Glcp-(1-3)-[alpha-D-Glcp-(1-4)]-alpha-D-Glp-(1-6)] + ?; Geobacillus stearothermophilus [Shibuya 2003]
- cyclomaltohexaose + D-lactose <=> O-beta-D-galactopyranosyl-1,4-O-beta-D-glucopyranosyl alpha-D-glucopyranoside + maltooligosyl sugars (product: oligosaccharide A); Geobacillus stearothermophilus, Geobacillus stearothermophilus TC-91 [Shibuya 1993]
- cyclomaltohexaose + methyl alpha-D-glucopyranoside -> maltodextrin glycoside (the reactions are optimized by using different ratios of the D-glucopyranosides to cyclomaltohexaose. The lower ratios of 0.5-1.0 give a wide range of sizes from d.p. 2-17 and higher. As the molar ratio is increased from 1.0 to 3.0, the larger sizes, d.p. 917, decrease, and the small and intermediate sizes, d.p. 28, increase. As the molar ratios are increased further from 3.0 to 5.0, the large sizes completely disappear, the intermediate sizes, d.p. 48, decrease, and the small sizes, d.p. 2 and 3 become predominant); Paenibacillus macerans [Yoon 2006]
- cyclomaltohexaose + methyl beta-D-glucopyranoside -> maltodextrin glycoside (the reactions are optimized by using different ratios of the D-glucopyranosides to cyclomaltohexaose. The lower ratios of 0.5-1.0 give a wide range of sizes from d.p. 2-17 and higher. As the molar ratio is increased from 1.0 to 3.0, the larger sizes, d.p. 917, decrease, and the small and intermediate sizes, d.p. 28, increase. As the molar ratios are increased further from 3.0 to 5.0, the large sizes completely disappear, the intermediate sizes, d.p. 48, decrease, and the small sizes, d.p. 2 and 3 become predominant); Paenibacillus macerans [Yoon 2006]
- cyclomaltohexaose + phenyl alpha-D-glucopyranoside -> maltodextrin glycoside (the reactions are optimized by using different ratios of the D-glucopyranosides to cyclomaltohexaose. The lower ratios of 0.51.0 give a wide range of sizes from d.p. 217 and higher. As the molar ratio is increased from 1.0 to 3.0, the larger sizes, d.p. 917, decrease, and the small and intermediate sizes, d.p. 28, increase. As the molar ratios are increased further from 3.0 to 5.0, the large sizes completely disappear, the intermediate sizes, d.p. 48, decrease, and the small sizes, d.p. 2 and 3 become predominant); Paenibacillus macerans [Yoon 2006]
- cyclomaltohexaose + phenyl beta-D-glucopyranoside -> maltodextrin glycoside (the reactions are optimized by using different ratios of the D-glucopyranosides to cyclomaltohexaose. The lower ratios of 0.51.0 give a wide range of sizes from d.p. 217 and higher. As the molar ratio is increased from 1.0 to 3.0, the larger sizes, d.p. 917, decrease, and the small and intermediate sizes, d.p. 28, increase. As the molar ratios are increased further from 3.0 to 5.0, the large sizes completely disappear, the intermediate sizes, d.p. 48, decrease, and the small sizes, d.p. 2 and 3 become predominant); Paenibacillus macerans [Yoon 2006]
- dextrin + glycosyl acceptor -> beta-cyclodextrin; Alkalihalobacillus lehensis, Alkalihalobacillus lehensis MLB2 [Elbaz 2015]
- dextrin + glycosyl acceptor <=> cyclodextrins; Geobacillus stearothermophilus [Tanaka 1991]
- dextrin + L-ascorbic acid -> 2-O-alpha-D-glucopyranosyl-L-ascorbic acid; Geobacillus stearothermophilus, Paenibacillus macerans [Tao 2019]
- dextrin + L-ascorbic acid -> 2-O-alpha-D-glucopyranosyl-L-ascorbic acid (highest activity, 17% conversion rate); Paenibacillus sp. [Tao 2019]
- dextrin -> beta-cyclodextrin + alpha-cyclodextrin (the maximum conversion of dextrin to beta-cyclodextrin and alpha-cyclodextrin is 29% both for the soluble and immobilized enzymes); Thermoanaerobacter sp. [Tardioli 2006]
- dodecyl-beta-D-maltoside + alpha-cyclodextrin <=> dodecyl-beta-D-maltooctaoside + ?; Thermoanaerobacter sp. [Svensson 2009]
- dodecyl-beta-D-maltoside + alpha-cyclodextrin <=> dodecyl-beta-D-maltooctaoside + ? (the equilibrium lays to 80% on the side of dodecyl-beta-D-maltooctaoside production when the enzyme from Bacillus macerans is used as biocatalyst); Paenibacillus macerans [Svensson 2009]
- gamma-cyclodextrin + glycosyl acceptor <=> maltooligosaccharide; Geobacillus stearothermophilus [Tanaka 1991]
- gamma-cyclodextrin + L-ascorbic acid -> 2-O-alpha-D-glucopyranosyl-L-ascorbic acid; Geobacillus stearothermophilus, Paenibacillus macerans, Paenibacillus sp. [Tao 2019]
- genistein + alpha-cyclodextrin -> genistein monoglucoside + genistein diglucoside + genistein triglucoside + genistein tetraglucoside (highest activity with alpha-cyclodextrin as glycosyl donor); Paenibacillus macerans, Paenibacillus macerans CCTCC M203062 [Han 2017]
- genistein + beta-cyclodextrin -> genistein monoglucoside + genistein diglucoside + genistein triglucoside + genistein tetraglucoside; Paenibacillus macerans [Han 2017]
- genistein + D-glucose -> genistein monoglucoside + genistein diglucoside + genistein triglucoside + genistein tetraglucoside (very low activity with D-glucose als glysosyl donor); Paenibacillus macerans [Han 2017]
- genistein + maltodextrin -> alpha-cyclodextrins (less than 20% conversion ratio); Paenibacillus macerans [Han 2020]
- genistein + maltodextrin -> genistein monoglucoside + genistein diglucoside + genistein triglucoside + genistein tetraglucoside; Paenibacillus macerans [Han 2017]
- genistein + maltose -> genistein monoglucoside + genistein diglucoside + genistein triglucoside + genistein tetraglucoside; Paenibacillus macerans [Han 2017]
- genistein + starch -> genistein monoglucoside + genistein diglucoside + genistein triglucoside + genistein tetraglucoside; Paenibacillus macerans [Han 2017]
- genistein + sucrose -> genistein monoglucoside + genistein diglucoside + genistein triglucoside + genistein tetraglucoside (very low activity with sucrose als glysosyl donor); Paenibacillus macerans [Han 2017]
- Glucidex 12 + glycosyl acceptor <=> beta-cyclodextrin (E 192); Niallia circulans [Bovetto 1992a]
- Glucidex 2B + glycosyl acceptor <=> beta-cyclodextrin (E 192); Niallia circulans, Niallia circulans E 192, Niallia circulans 8 [Bovetto 1992a]
- glycogen + acceptor -> beta-cyclodextrin; Geobacillus stearothermophilus, Paenibacillus macerans [Nakamura 1976, Kato 1984, Pongsawasdi 1988, Tanaka 1991, Bovetto 1992a]
- glycogen + acceptor -> beta-cyclodextrin (C31); Niallia circulans, Niallia circulans C31 [Pongsawasdi 1988]
- glycogen + acceptor <=> beta-cyclodextrin; Paenibacillus macerans [Nakamura 1976, Ivony 1983, Kato 1984, Bovetto 1992a]
- glycogen + acceptor <=> beta-cyclodextrin (ATCC 21783); Niallia circulans [Nakamura 1976, Kato 1984]
- glycogen + acceptor <=> beta-cyclodextrin (E 192); Niallia circulans [Bovetto 1992a]
- glycogen + H2O -> cyclodextrins; Thermococcus kodakarensis [Rashid 2002]
- hydrolyzed cassava starch -> beta-cyclodextrin; Cytobacillus firmus, Cytobacillus firmus 7b [Moriwaki 2007]
- hydrolyzed corn starch -> beta-cyclodextrin; Cytobacillus firmus, Cytobacillus firmus 7b [Moriwaki 2007]
- hydrolyzed potato starch + (-)-epigallocatechin gallate -> epigallocatechin gallate 3'-O-alpha-D-glucopyranoside + epigallocatechin gallate 7-O-alpha-D-glucopyranoside; Thermoanaerobacter sp. [Gonzalez-Alfonso 2018]
- hydrolyzed potato starch -> beta-cyclodextrin; Cytobacillus firmus, Cytobacillus firmus 7b [Moriwaki 2007]
- L-ascorbic acid + beta-cyclodextrin -> L-ascorbic acid-2-O-alpha-D-glucoside + ?; Paenibacillus macerans [Han 2013a]
- L-ascorbic acid + maltodextrin -> L-ascorbic acid-2-O-alpha-D-glucoside + ?; Paenibacillus macerans, Geobacillus stearothermophilus, Geobacillus stearothermophilus NO2 [Han 2013a, Tao 2020]
- L-ascorbic acid-(2-O-alpha-D-glucosyl)2 + glycosyl acceptor <=> L-ascorbic acid alpha-D-glucoside + D-glucosyl-[glycosyl acceptor]; Geobacillus stearothermophilus [Tanaka 1991]
- L-ascorbic acid-(2-O-alpha-D-glucosyl)2 + H2O <=> L-ascorbic acid-2-O-alpha-D-glucoside + D-glucose; Geobacillus stearothermophilus [Tanaka 1991]
- L-ascorbic acid-(2-O-alpha-D-glucosyl)3 + glycosyl acceptor <=> L-ascorbic acid-(2-O-alpha-D-glucosyl)2 + D-glucosyl-[glycosyl acceptor]; Geobacillus stearothermophilus [Tanaka 1991]
- L-ascorbic acid-(2-O-alpha-D-glucosyl)3 + H2O <=> L-ascorbic acid-(2-O-alpha-D-glucosyl)2 + D-glucose; Geobacillus stearothermophilus [Tanaka 1991]
- L-ascorbic acid-(2-O-alpha-D-glucosyl)4 + glycosyl acceptor <=> L-ascorbic acid-(2-O-alpha-D-glucosyl)3 + glucosyl-[glycosyl acceptor]; Geobacillus stearothermophilus [Tanaka 1991]
- L-ascorbic acid-(2-O-alpha-D-glucosyl)4 + H2O <=> L-ascorbic acid-(2-O-alpha-D-glucosyl)3 + D-glucose; Geobacillus stearothermophilus [Tanaka 1991]
- L-ascorbic acid-2-O-alpha-D-glucoside + H2O -> L-ascorbic acid + D-glucose; Geobacillus stearothermophilus [Tanaka 1991]
- linear alpha-(1,4)-glucan DP 29 + sucrose -> alpha-cyclodextrin + beta-cyclodextrin + gamma-cyclodextrin; Paenibacillus macerans [Koh 2016]
- linear alpha-(1,4)-glucan DP 38 + sucrose -> alpha-cyclodextrin + beta-cyclodextrin + gamma-cyclodextrin; Paenibacillus macerans [Koh 2016]
- linear alpha-(1,4)-glucan DP 44 + sucrose -> alpha-cyclodextrin + beta-cyclodextrin + gamma-cyclodextrin; Paenibacillus macerans [Koh 2016]
- linear alpha-(1,4)-glucan DP 53,116 + sucrose -> alpha-cyclodextrin + beta-cyclodextrin + gamma-cyclodextrin; Paenibacillus macerans [Koh 2016]
- linear alpha-(1,4)-glucan DP 65,166 + sucrose -> alpha-cyclodextrin + beta-cyclodextrin + gamma-cyclodextrin; Paenibacillus macerans [Koh 2016]
- linear maltooligosaccharide + acceptor <=> ? (strain 1011, disproportionation reaction); Bacillus sp. (in: Bacteria), Bacillus sp. (in: Bacteria) 1011, Bacillus sp. (in: Bacteria) 17-1, Bacillus sp. (in: Bacteria) B1018 [Nakamura 1994]
- maltodextrin + genistein -> genistein monoglucoside + genistein diglucoside + genistein triglucoside + genistein tetraglucoside; Paenibacillus macerans [Han 2017]
- maltodextrin + glycosyl acceptor -> alpha-cyclodextrin; Paenibacillus macerans, Paenibacillus macerans JFB05-01 [Li 2016c]
- maltodextrin + glycosyl acceptor -> alpha-cyclodextrin + beta-cyclodextrin + gamma-cyclodextrin; Parageobacillus thermoglucosidasius, Parageobacillus thermoglucosidasius CHB1 [Jia 2018]
- maltodextrin + glycosyl acceptor -> beta-cyclodextrin; Niallia circulans, Niallia circulans STB01 [Li 2016c]
- maltodextrin + glycosyl acceptor -> beta-cyclodextrin + alpha-cyclodextrin + gamma-cyclodextrin; Paenibacillus campinasensis, Paenibacillus campinasensis H69-3, Niallia circulans, Niallia circulans STB01 [Alves-Prado 2007, Li 2016b]
- maltodextrin + glycosyl acceptor -> beta-cyclodextrin + alpha-cylodextrin + gamma-cyclodextrin; Niallia circulans, Niallia circulans STB01 [Huang 2016]
- maltodextrin + glycosyl acceptor -> beta-cyclodextrin + gamma-cyclodextrin + alpha-cyclodextrin (38% conversion); Niallia circulans, Niallia circulans STB01 [Chen 2018]
- maltodextrin + glycosyl acceptor -> cyclodextrins; Niallia circulans, Niallia circulans STB01 [Li 2016a]
- maltodextrin + glycosyl acceptor displays unusually high amylolytic activity in relation to the cyclization activity. Disproportionation activity of the CGTase is optimal with maltose as the acceptor substrate. Cyclization reaction and beta-cyclodextrin formation are significantly promoted in the presence of CaCl2. The salt allows the cyclization reaction to be performed at higher temperature; products: beta-cyclodextrin + alpha-cyclodextrin + gamma-cyclodextrin the product of cyclization reaction is predominantly beta-cyclodextrin along with alpha-cyclodextrin as a minor product. The CDs profile is influenced by the reaction conditions. At pH 10, alpha-cyclodextrin is replaced by gamma-cyclodextrin formation; Salipaludibacillus agaradhaerens, Salipaludibacillus agaradhaerens LS-3C [Martins 2003]
- maltodextrin + L-ascorbic acid -> 2-O-D-glucopyranosyl-L-ascorbic acid + ?; Paenibacillus macerans, Paenibacillus macerans JFB05-01 [Han 2013b]
- maltodextrin -> beta-cyclodextrin; Thermoanaerobacter sp. [Amud 2008]
- maltodextrin -> beta-cyclodextrin (intramolecular transglycosylation); Niallia circulans, Niallia circulans DF 9R [Ferrarotti 2006]
- maltodextrin -> beta-cyclodextrin (product: main product); Cytobacillus firmus, Cytobacillus firmus 7b [Moriwaki 2007]
- maltodextrin DE 4-7 + glycosyl acceptor -> beta-cyclodextrin + alpha-cyclodextrin + gamma-cyclodextrin; Thermoanaerobacter sp. [Xia 2017]

References:
[Kitahata 1974] Kitahata, S.; Tsuyama, N.; Okada, S. Purification and some properties of cyclodextrin glycosyltransferase from a strain of Bacillus species (1974), Agric. Biol. Chem., 38, 387-393.
[Nakamura 1976] Nakamura, N.; Horikoshi, K. Purification and properties of neutral-cyclodextrin glycosyl-transferase of an alkalophilic Bacillus sp. (1976), Agric. Biol. Chem., 40, 1785-1791.
[Bender 1977] Bender, H. Cyclodextrin glucanotransferase from Klebsiella pneumoniae. 1. Formation, purification and properties of the enzyme from Klebsiella pneumoniae M 5 al (1977), Arch. Microbiol., 111, 271-282.
[Ivony 1983] Ivony, K.; Szajani, B.; Seres, G. Immobilization of starch-degrading enzymes. I. A comparative study on soluble and immobilized cyclodextrin glycosyltransferase (1983), J. Appl. Biochem., 5, 158-164.
[Kato 1984] Kato, T.; Horikoshi, K. Immobilzed cyclomaltodextrin glucanotransferase of an alkalophilic Bacillus sp. No. 38-2 (1984), Biotechnol. Bioeng., 26, 595-598.
[Pongsawasdi 1988] Pongsawasdi, P.; Yagisawa, M. Purification and properties of cyclomaltodextrin glucanotransferase from Bacillus circulans (1988), Agric. Biol. Chem., 52, 1099-1103.
[Akimaru 1991] Akimaru, K.; Yagi, T.; Yamamoto, S. Purification and properties of Bacillus coagulans cyclomaltodextrin glucanotransferase (1991), J. Ferment. Bioeng., 71, 322-328.
[Tanaka 1991] Tanaka, M.; Muto, N.; Yamamoto, I. Characterization of Bacillus stearothermophilus cyclodextrin glucanotransferase in ascorbic acid 2-O-alpha-glucoside formation (1991), Biochim. Biophys. Acta, 1078, 127-132.
[Bovetto 1992a] Bovetto, L.J.; Backer, D.P.; Villette, J.R.; Sicard, P.J.; Bouquelet, S.J.L. Cyclomaltodextrin glucanotransferase from Bacillus circulans E 192. I. Purification and characterization of the enzyme (1992), Biotechnol. Appl. Biochem., 15, 48-58.
[Bovetto 1992b] Bovetto, L.J.; Villette, J.R.; Fontaine, I.F.; Sicard, P.J.; Bouquelet, S.J.L. Cyclomaltodextrin glucanotransferase from Bacillus circulans E 192. II. Action Patterns (1992), Biotechnol. Appl. Biochem., 15, 59-68.
[Fujiwara 1992a] Fujiwara, S.; Kakihara, H.; Sakaguchi, K.; Imanaka, T. Analysis of mutations in cyclodextrin glucanotransferase from Bacillus stearothermophilus which affect cyclization characteristics and thermostability (1992), J. Bacteriol., 174, 7478-7481.
[Shibuya 1993] Shibuya, T.; Miwa, Y.; Nakano, M.; Yamauchi, T.; Chaen, H.; Sakai, S.; Kurimoto, M. Enzymatic synthesis of a novel trisaccharide, glucosyl lactoside (1993), Biosci. Biotechnol. Biochem., 57, 56-60.
[Nakamura 1994] Nakamura, A.; Haga, K.; Yamane, K. Four aromatic residues in the active center of cyclodextrin glucanotransferase from alkalophilic Bacillus sp. 1011: effects of replacements on substrate binding and cyclization characteristics (1994), Biochemistry, 33, 9929-9936.
[Tonkova 1998] Tonkova, A. Bacterial cyclodextrin glucanotransferase (1998), Enzyme Microb. Technol., 22, 678-686.
[Jeang 1999] Jeang, C.L.; Wung, C.H.; Chang, B.Y.; Yeh, S.S.; Lour, D.W. Characterization of the Bacillus macerans cyclodextrin glucanotransferase overexpressed in Escherichia coli (1999), Proc. Natl. Sci. Counc. Repub. China B, 23, 62-68.
[Lee 2002] Lee, S.H.; Kim, Y.W.; Lee, S.; Auh, J.H.; Yoo, S.S.; Kim, T.J.; Kim, J.W.; Kim, S.T.; Rho, H.J.; Choi, J.H.; Kim, Y.B.; Park, K.H. Modulation of cyclizing activity and thermostability of cyclodextrin glucanotransferase and its application as an antistaling enzyme (2002), J. Agric. Food Chem., 50, 1411-1415.
[Rashid 2002] Rashid, N.; Cornista, J.; Ezaki, S.; Fukui, T.; Atomi, H.; Imanaka, T. Characterization of an archaeal cyclodextrin glucanotransferase with a novel C-terminal domain (2002), J. Bacteriol., 184, 777-784.
[Thiemann 2004] Thiemann, V.; Donges, C.; Prowe, S.G.; Sterner, R.; Antranikian, G. Characterisation of a thermoalkali-stable cyclodextrin glycosyltransferase from the anaerobic thermoalkaliphilic bacterium Anaerobranca gottschalkii (2004), Arch. Microbiol., 182, 226-235.
[Martins 2003] Martins, R.F.; Hatti-Kaul, R. Bacillus agaradhaerens LS-3C cyclodextrin glycosyltransferase: activity and stability features (2003), Enzyme Microb. Technol., 33, 819-827.
[Qi 2004] Qi, Q.; She, X.; Endo, T.; Zimmermann, W. Effect of the reaction temperature on the transglycosylation reactions catalyzed by the cyclodextrin glucanotransferase from Bacillus macerans for the synthesis of large-ring cyclodextrins (2004), Tetrahedron, 60, 799-806.
[Shibuya 2003] Shibuya, T.; Aga, H.; Watanabe, H.; Sonoda, T.; Kubota, M.; Fukuda, S.; Kurimoto, M.; Tsujisaka, Y. Transglycosylation of glycosyl residues to cyclic tetrasaccharide by Bacillus stearothermophilus cyclomaltodextrin glucanotransferase using cyclomaltodextrin as the glycosyl donor (2003), Biosci. Biotechnol. Biochem., 67, 1094-1100.
[Ferrarotti 2006] Ferrarotti, S.A.; Bolivar, J.M.; Mateo, C.; Wilson, L.; Guisan, J.M.; Fernandez-Lafuente, R. Immobilization and stabilization of a cyclodextrin glycosyltransferase by covalent attachment on highly activated glyoxyl-agarose supports (2006), Biotechnol. Prog., 22, 1140-1145.
[Yoon 2006] Yoon, S.H.; Robyt, J.F. Optimized synthesis of specific sizes of maltodextrin glycosides by the coupling reactions of Bacillus macerans cyclomaltodextrin glucanyltransferase (2006), Carbohydr. Res., 341, 210-217.
[Tardioli 2006] Tardioli, P.W.; Zanin, G.M.; de Moraes, F.F. Characterization of Thermoanaerobacter cyclomaltodextrin glucanotransferase immobilized on glyoxyl-agarose (2006), Enzyme Microb. Technol., 39, 1270-1278.
[Vassileva 2007] Vassileva, A.; Atanasova, N.; Ivanova, V.; Dhulster, P.; Tonkova, A. Characterisation of cyclodextrin glucanotransferase from Bacillus circulans ATCC 21783 in terms of cyclodextrin production (2007), Ann. Microbiol., 57, 609-615.
[Alves-Prado 2007] Alves-Prado, H.F.; Gomes, E.; da Silva, R. Purification and characterization of a cyclomaltodextrin glucanotransferase from Paenibacillus campinasensis strain H69-3 (2007), Appl. Biochem. Biotechnol., 137-140, 41-55.
[Amud 2008] Amud, A.E.; da Silva, G.R.; Tardioli, P.W.; Soares, C.M.; Moraes, F.F.; Zanin, G.M. Methods and supports for immobilization and stabilization of cyclomaltodextrin glucanotransferase from Thermoanaerobacter (2008), Appl. Biochem. Biotechnol., 146, 189-201.
[Jung 2007] Jung, S.; Kim, T.; Lee, K.; Lee, Y. Catalytic properties of beta -cyclodextrin glucanotransferase from alkalophilic Bacillus sp. BL-12 and intermolecular transglycosylation of stevioside (2007), Biotechnol. Bioprocess Eng., 12, 207-212.
[Moriwaki 2007] Moriwaki, C.; Costa, G.L.; Pazzetto, R.; Zanin, G.M.; Moraes, F.F.; Portilho, M.; Matioli, G. Production and characterization of a new cyclodextrin glycosyltransferase from Bacillus firmus isolated from Brazilian soil (2007), Process Biochem., 42, 1384-1390.
[Svensson 2009] Svensson, D.; Ulvenlund, S.; Adlercreutz, P. Efficient synthesis of a long carbohydrate chain alkyl glycoside catalyzed by cyclodextrin glycosyltransferase (CGTase) (2009), Biotechnol. Bioeng., 104, 854-861.
[Gaston 2009] Gaston, J.; Szerman, N.; Costa, H.; Krymkiewicz, N.; Ferrarotti, S. Cyclodextrin glycosyltransferase from Bacillus circulans DF 9R: activity and kinetic studies (2009), Enzyme Microb. Technol., 45, 36-41.
[Kaulpiboon 2010a] Kaulpiboon, J.; Pongsawasdi, P.; Zimmermann, W. Altered product specificity of a cyclodextrin glycosyltransferase by molecular imprinting with cyclomaltododecaose (2010), J. Mol. Recognit., 23, 480-485.
[Han 2013a] Han, R.; Liu, L.; Shin, H.D.; Chen, R.R.; Du, G.; Chen, J. Site-saturation engineering of lysine 47 in cyclodextrin glycosyltransferase from Paenibacillus macerans to enhance substrate specificity towards maltodextrin for enzymatic synthesis of 2-O-D-glucopyranosyl-L-ascorbic acid (AA-2G) (2013), Appl. Microbiol. Biotechnol., 97, 5851-5860.
[Han 2013b] Han, R.; Liu, L.; Shin, H.; Chen, R.; Li, J.; Du, G.; Chen, J. Systems engineering of tyrosine 195, tyrosine 260, and glutamine 265 in cyclodextrin glycosyltransferase from Paenibacillus macerans to enhance maltodextrin specificity for 2-O-D-glucopyranosyl-L-ascorbic acid synthesis (2013), Appl. Environ. Microbiol., 79, 672-677.
[Elbaz 2015] Elbaz, A.F.; Sobhi, A.; ElMekawy, A. Purification and characterization of cyclodextrin beta-glucanotransferase from novel alkalophilic bacilli (2015), Bioprocess Biosyst. Eng., 38, 767-776.
[Li 2016a] Li, Z.; Huang, M.; Gu, Z.; Holler, T.P.; Cheng, L.; Hong, Y.; Li, C. Asp577 mutations enhance the catalytic efficiency of cyclodextrin glycosyltransferase from Bacillus circulans (2016), Int. J. Biol. Macromol., 83, 111-116.
[Dura 2016] Dura, A.; Rosell, C.M. Physico-chemical properties of corn starch modified with cyclodextrin glycosyltransferase (2016), Int. J. Biol. Macromol., 87, 466-472.
[Han 2020] Han, R.; Ni, J.; Zhou, J.; Dong, J.; Xu, G.; Ni, Y. Engineering of cyclodextrin glycosyltransferase reveals pH-regulated mechanism of enhanced long-chain glycosylated sophoricoside specificity (2020), Appl. Environ. Microbiol., 86, e00004-20 .
[Tao 2020] Tao, X.; Su, L.; Wang, L.; Chen, X.; Wu, J. Improved production of cyclodextrin glycosyltransferase from Bacillus stearothermophilus NO2 in Escherichia coli via directed evolution (2020), Appl. Microbiol. Biotechnol., 104, 173-185 .
[Rajput 2016] Rajput, K.N.; Patel, K.C.; Trivedi, U.B. beta-Cyclodextrin production by cyclodextrin glucanotransferase from an alkaliphile Microbacterium terrae KNR 9 using different starch substrates (2016), Biotechnol. Res. Int., 2016, 2034359 .
[Ji 2020] Ji, H.; Bai, Y.; Li, X.; Zheng, D.; Shen, Y.; Jin, Z. Structural and property characterization of corn starch modified by cyclodextrin glycosyltransferase and specific cyclodextrinase (2020), Carbohydr. Polym., 237, 116137 .
[Tao 2019] Tao, X.; Su, L.; Wu, J. Current studies on the enzymatic preparation 2-O-alpha-D-glucopyranosyl-L-ascorbic acid with cyclodextrin glycosyltransferase (2019), Crit. Rev. Biotechnol., 39, 249-257 .
[Chen 2018] Chen, S.; Li, Z.; Gu, Z.; Hong, Y.; Cheng, L.; Holler, T.P.; Li, C. Leu600 mutations decrease product inhibition of the beta-cyclodextrin glycosyltransferase from Bacillus circulans STB01 (2018), Int. J. Biol. Macromol., 115, 1194-1201 .
[Li 2016b] Li, Z.; Huang, M.; Gu, Z.; Holler, T.; Cheng, L.; Hong, Y.; Li, C. Asp577 mutations enhance the catalytic efficiency of cyclodextrin glycosyltransferase from Bacillus circulans (2016), Int. J. Biol. Macromol., 83, 111-116 .
[Koh 2016] Koh, D.W.; Park, M.O.; Choi, S.W.; Lee, B.H.; Yoo, S.H. Efficient biocatalytic production of cyclodextrins by combined action of amylosucrase and cyclodextrin glucanotransferase (2016), J. Agric. Food Chem., 64, 4371-4375 .
[Xia 2017] Xia, L.; Bai, Y.; Mu, W.; Wang, J.; Xu, X.; Jin, Z. Efficient synthesis of glucosyl-beta-cyclodextrin from maltodextrins by combined action of cyclodextrin glucosyltransferase and amyloglucosidase (2017), J. Agric. Food Chem., 65, 6023-6029 .
[Gonzalez-Alfonso 2018] Gonzalez-Alfonso, J.L.; Leemans, L.; Poveda, A.; Jimenez-Barbero, J.; Ballesteros, A.O.; Plou, F.J. Efficient alpha-glucosylation of epigallocatechin gallate catalyzed by cyclodextrin glucanotransferase from Thermoanaerobacter species (2018), J. Agric. Food Chem., 66, 7402-7408 .
[Han 2017] Han, R.; Ge, B.; Jiang, M.; Xu, G.; Dong, J.; Ni, Y. High production of genistein diglucoside derivative using cyclodextrin glycosyltransferase from Paenibacillus macerans (2017), J. Ind. Microbiol. Biotechnol., 44, 1343-1354 .
[Li 2016c] Li, C.; Xu, Q.; Gu, Z.; Chen, S.; Wu, J.; Hong, Y.; Cheng, L.; Li, Z. Cyclodextrin glycosyltransferase variants experience different modes of product inhibition (2016), J. Mol. Catal. B, 133, 203-210 .
[Huang 2016] Huang, M.; Ren, J.; Li, C.; Gu, Z.; Hong, Y.; Cheng, L.; Li, Z. Double mutations enhance beta-cyclization activity of cyclodextrin glycosyltransferase from Bacillus circulans (2016), J. Mol. Catal. B, 133, S100-S105 .
[Castillo 2018] Castillo, J.; Caminata Landriel, S.; Sanchez Costa, M.; Taboga, O.A.; Berenguer, J.; Hidalgo, A.; Ferrarotti, S.A.; Costa, H. A single mutation in cyclodextrin glycosyltransferase from Paenibacillus barengoltzii changes cyclodextrin and maltooligosaccharides production (2018), Protein Eng. Des. Sel., 31, 399-407 .
[Jia 2018] Jia, X.; Ye, X.; Chen, J.; Lin, X.; Vasseur, L.; You, M. Purification and biochemical characterization of a cyclodextrin glycosyltransferase from Geobacillus thermoglucosidans CHB1 (2018), Starch Staerke, 70, 1700016 .